T-box(Phe) regulon
Clostridium difficile 630, RegPrecise 3

Biological process: Amino acid metabolism
Effector: Phe-tRNA
Regulator family: RF00230
Regulog: T-box(Phe) - Clostridiaceae
Regulator type: RNA regulatory element
Size: 2 genes in 1 operons
Method: comparative genomics reconstruction; positions are relative to the first gene's start codon

Regulated operons:
- pheS-pheT. Element: TAAATGCAATGAAAG... at -274 (score 117.1). Genes: pheS (CD0699): Phenylalanyl-tRNA synthetase alpha chain (EC 6.1.1.20); pheT (CD0700): Phenylalanyl-tRNA synthetase beta chain (EC 6.1.1.20).
